Cepharanthine (JAN)
KEGG drug D01035

[Properties]
Formula: C37H38N2O6
Exact mass: 606.2730
Mol weight: 606.71

[Efficacy]
Antiallergic, Blood circulation promotor

[Classification]
Therapeutic category of drugs in Japan > 2  Agents affecting individual organs > 29  Other agents affecting individual organs > 290  Other agents affecting individual organs > 2900  Other agents affecting individual organs
Risk category of Japanese OTC drugs > Third-class OTC drugs > Inorganic and organic chemicals > Cepharanthine

[Comment]
Isoquinoline Alkaloids: Bisbenzylisoquinoline
Same as: C09391
Therapeutic category: 2900
Product: D01035<JP>

[Cross-references]
CAS: 481-49-2
PubChem: 7848098
ChEBI: 3546
LigandBox: D01035
NIKKAJI: J5.779G
